MLNR (Homo sapiens): relations recorded in Comparative Toxicogenomics Database

MLNR is affected by N(alpha)-methyl-L-tryptophan [PMID 31054353]; S-(1,2-dichlorovinyl)-L-cysteine [PMID 35811015]; benzo[a]pyrene [PMID 27901495]; bis(2-ethylhexyl) phthalate [PMID 31163220]; bisphenol A [PMID 31601247]; erythromycin A; lipopolysaccharide [PMID 35811015]; valproic acid [PMID 29154799].